L-isoleucine biosynthesis in Citrobacter koseri (strain ATCC BAA-895 / CDC 4225-83 / SGSC4696)

Class: Amino-acid biosynthesis

Sub-pathway: L-isoleucine from 2-oxobutanoate
Step 2 of 4: Ketol-acid reductoisomerase (NADP(+)), gene ilvC (CKO_00113), UniProt A8ACS4, EC 1.1.1.86
  (2R)-2,3-dihydroxy-3-methylbutanoate + NADP(+) = (2S)-2-acetolactate + NADPH + H(+) [RHEA:22068]
  (2R,3R)-2,3-dihydroxy-3-methylpentanoate + NADP(+) = (S)-2-ethyl-2-hydroxy-3-oxobutanoate + NADPH + H(+) [RHEA:13493]
  Cofactors: Mg(2+)
  Function: Involved in the biosynthesis of branched-chain amino acids (BCAA). Catalyzes an alkyl-migration followed by a ketol-acid reduction of (S)-2-acetolactate (S2AL) to yield (R)-2,3-dihydroxy-isovalerate. In the isomerase reaction, S2AL is rearranged via a Mg-dependent methyl migration to produce 3-hydroxy-3-methyl-2-ketobutyrate (HMKB). In the reductase reaction, this 2-ketoacid undergoes a metal-dependent reduction by NADPH to yield (R)-2,3-dihydroxy-isovalerate.
  Evidence for the pathway: by sequence model
